MNXR168891: reaction in the MetaNetX namespace

Reaction: holo-[ACP] (MNXM1091285) + dodecanoyl-AMP (MNXM146148) = Dodecanoyl-[acyl-carrier protein] (MNXM726234) + AMP (MNXM728294)
Not balanced or not checked.
Compounds:
- holo-[ACP] (MNXM1091285; rheaG:9685)
- dodecanoyl-AMP (MNXM146148; chebi:83623), C22H35N5O8P, charge -1, SMILES CCCCCCCCCCCC(=O)OP(=O)([O-])OC[C@H]1O[C@@H](N2C=NC3=C2N=CN=C3N)[C@H](O)[C@@H]1O
- Dodecanoyl-[acyl-carrier protein] (MNXM726234; keggC:C05223), C12H23OS*, charge 0, SMILES [*]SC(=O)CCCCCCCCCCC
- AMP (MNXM728294; chebi:456215), C10H12N5O7P, charge -2, SMILES NC1=NC=NC2=C1N=CN2[C@@H]1O[C@H](COP(=O)([O-])[O-])[C@@H](O)[C@H]1O

The same reaction in each source database:
- Rhea 46504: dodecanoyl-AMP + holo-[ACP] = dodecanoyl-[ACP] + AMP + H(+)
